1-acyl dihydroxyacetone phosphate reductase (NADPH-dependent 1-acyldihydroxyacetone phosphate reductase, AYR1, UniProt P40471)

Organism: Saccharomyces cerevisiae S288C
EC: 1.1.1.101

Function
Can convert acyl and alkyl dihydroxyacetone-phosphate (DHAP) into glycerolipids and ether lipids, respectively. Required for the biosynthesis of phosphatidic acid via the DHAP pathway, where it reduces 1-acyl DHAP to lysophosphatidic acid (LPA). Required for spore germination.

Reactions catalysed
1-oleoyl-2-lyso-glycerone phosphate + Hydrogen Ion + NADPH => 1-oleyl-2-lyso-phosphatidate + NADP
1-palmitoylglycerone 3-phosphate + NADPH + Hydrogen Ion => LysoPA(16:0/0:0) + NADP
Glycerol 3-phosphate + (2E)-Hexadecenoyl-CoA => Coenzyme A + 1-palmitoylglycerone 3-phosphate